Improvement of betanin biosynthesis in Saccharomyces cerevisiae by metabolic engineering
Improvement of betanin biosynthesis in Saccharomyces cerevisiae by metabolic engineering. Lijuan Zhang, et al. Synth Syst Biotechnol. 2023 Mar;8(1):54-60. PMC9672881, F1

Diagram of the betanin biosynthetic pathway. Solid arrows denote enzymatic reactions and dashed arrows indicate spontaneous reactions. CYP76AD1-α/β: cytochrome P450 CYP76AD1-α or CYP76AD1-β clade proteins, CPR: cytochrome P450 reductase, DODA: DOPA-4,5-dioxygenase, cDOPA5GT: cyclo-DOPA 5-O-glucosyltransferase.
